OptFlux repository model AraGEM: Maltose transporter
Organism: Arabidopsis thaliana
2 reactions and 1 gene.

- Maltose_p [plastid] <=> Maltose_c [cytosol]. maltose transmembrane transporter activity, starch catabolic process, chloroplast inner membrane, encoded by RCP1 [AT5G17520].
- Maltose_c [cytosol] => Maltose_ext [external]. Ex15, no gene assigned. Closed in the default model.